MNXR167498: reaction in the MetaNetX namespace

Reaction: (9Z)-octadecenoate (MNXM1364393) + H(+) (MNXM1) + 1-hexadecanoyl-3-(9Z)-octadecenoyl-sn-glycerol (MNXM727496) = 1-hexadecanoyl-2,3-di-(9Z)-octadecenoyl-sn-glycerol (MNXM728553) + H2O (WATER)
Mass and charge balanced.

The same reaction in each source database:
- Rhea 38647: 1-hexadecanoyl-2,3-di-(9Z)-octadecenoyl-sn-glycerol + H2O = 1-hexadecanoyl-3-(9Z)-octadecenoyl-sn-glycerol + (9Z)-octadecenoate + H(+)
